Nucleotide metabolism in Haemonchus contortus
Subsystem of Haecon_GEMv05, a genome-scale metabolic model of Haemonchus contortus. It holds 102 reactions and 75 genes.

1. MAR03965, EC 3.6.1.23
   dUDP + H2O => dUMP + H+ + Pi  (cytosol)
   Genes: V3C99_013281

2. ATP:dUMP phosphotransferase (MAR03968), EC 2.7.4.9
   ADP + dUDP <=> ATP + dUMP  (cytosol)
   Genes: V3C99_010977

3. ATP diphosphohydrolase (diphosphate-forming) (MAR03966), EC 3.6.1.19
   ATP + H2O => AMP + H+ + PPi  (mitochondria)
   Genes: V3C99_002302

4. ATP:thymidine 5'-phosphotransferase (MAR04054), EC 2.7.1.21
   ATP + thymidine => ADP + dTMP + H+  (cytosol)
   Genes: V3C99_004250 or V3C99_007351
   Evidence: PMID 1063125, 14519855, 3457791

5. ATP:adenosine 5'-phosphotransferase (MAR04083)
   adenosine + ATP => ADP + AMP + H+  (mitochondria)
   Genes: V3C99_010370

6. GTP phosphohydrolase (MAR04136), EC 3.6.5.1, 3.6.5.2, 3.6.5.3, 3.6.5.4, 3.6.5.5, 3.6.5.6
   GTP + H2O => GDP + H+ + Pi  (extracellular)
   Genes: V3C99_001006 or V3C99_002383 or V3C99_002598 or V3C99_003627 or V3C99_004584 or V3C99_004729 or V3C99_004735 or V3C99_004975 or V3C99_006714 or V3C99_012725 or V3C99_013433 or V3C99_013941 or V3C99_017760
   Evidence: PMID 15652174, 16752921, 17095758

7. ATP:cytidine 5'-phosphotransferase (MAR04180), EC 2.7.1.48
   ATP + cytidine => ADP + CMP + H+  (cytosol)
   Genes: V3C99_009409 or V3C99_015901 or V3C99_015902
   Evidence: PMID 132087, 64250

8. ATP:sulfate adenylyltransferase (MAR04185), EC 2.7.7.4
   ATP + H+ + sulfate => adenylyl sulfate + PPi  (cytosol)
   Genes: V3C99_009343
   Evidence: PMID 10679223

9. ATP:adenylylsulfate 3'-phosphotransferase (MAR04186), EC 2.7.1.25
   adenylyl sulfate + ATP => ADP + H+ + PAPS  (cytosol)
   Genes: V3C99_009343
   Evidence: PMID 10679223, 11931637

10. IDP phosphohydrolase (MAR04342), EC 3.6.1.5, 3.6.1.6
   H2O + IDP => H+ + IMP + Pi  (extracellular)
   Genes: V3C99_002598 or V3C99_004584 or V3C99_017760
   Evidence: PMID 15652174, 16752921, 17095758

11. 5,6-dihydrouracil:NAD+ oxidoreductase (MAR04344), EC 1.3.1.1
   5,6-Dihydrouracil + NAD+ <=> H+ + NADH + uracil  (cytosol)
   Evidence: PMID 1260500

12. deoxyuridine:orthophosphate 2-deoxy-D-ribosyltransferase (MAR04680), EC 2.4.2.3
   2-deoxy-D-ribose-1-phosphate + uracil <=> deoxyuridine + Pi  (cytosol)
   Genes: V3C99_000905
   Evidence: PMID 14038100, 14156740, 6198074, 7838140

13. ATP:deoxyuridine 5'-phosphotransferase (MAR04641), EC 2.7.1.21
   ATP + deoxyuridine => ADP + dUMP + H+  (cytosol)
   Genes: V3C99_004250 or V3C99_007351
   Evidence: PMID 1063125, 16630572, 3457791

14. ATP:deoxyadenosine 5'-phosphotransferase (MAR04633), EC 2.7.1.76
   ATP + deoxyadenosine => ADP + dAMP + H+  (cytosol)
   Genes: V3C99_009733
   Evidence: PMID 11812127, 202960

15. ATP:dUMP phosphotransferase (MAR04640), EC 2.7.4.4, 2.7.4.9
   ATP + dUMP => ADP + dUDP  (mitochondria)
   Genes: V3C99_010977
   Evidence: PMID 13363863

16. 10-formyltetrahydrofolate:5'-phosphoribosylglycinamide formyltransferase (MAR04806), EC 2.1.2.2
   10-formyl-THF + GAR => H+ + N-formyl-GAR + THF  (cytosol)
   Genes: V3C99_008702
   Evidence: PMID 11381136, 4084560, 9265631

17. Guanosine aminohydrolase (MAR05394), EC 3.5.4.15
   guanosine + H2O => NH3 + xanthosine  (cytosol)
   Evidence: PMID 10348987, 14725335

18. MAR07162, EC 2.7.7.8
   Pi + RNA => 0.18 ADP + 0.3 CDP + 0.34 GDP + 0.18 UDP  (cytosol)
   Genes: (V3C99_003816 or V3C99_003825) and (V3C99_000596 or V3C99_018691) and V3C99_000124 and V3C99_000162 and V3C99_001315 and V3C99_001358 and V3C99_001401 and V3C99_001940 and V3C99_003178 and V3C99_003472 and V3C99_004108 and V3C99_004806 and V3C99_005246 and V3C99_005564 and V3C99_006059 and V3C99_009504 and V3C99_010686 and V3C99_012261 and V3C99_012739 and V3C99_012808 and V3C99_013872 and V3C99_014325 and V3C99_016419

19. MAR03967, EC 2.7.4.14
   CDP + GDP <=> CMP + GTP  (cytosol)
   Genes: V3C99_013510

20. ATP:CMP phosphotransferase (MAR04024), EC 2.7.4.14, 2.7.4.25
   ADP + CDP <=> ATP + CMP  (cytosol)
   Genes: V3C99_013510
   Evidence: PMID 10462544, 11912132, 132087, 7581800, 8867780

21. MAR07863, EC 2.7.4.14
   CDP + UDP <=> CTP + UMP  (cytosol)
   Genes: V3C99_013510

22. MAR08463, EC 2.7.4.14
   CDP + dCDP <=> CTP + dCMP  (cytosol)
   Genes: V3C99_013510

23. MAR08465, EC 2.7.4.14
   2 CDP <=> CMP + CTP  (cytosol)
   Genes: V3C99_013510

24. dCMP aminohydrolase (MAR04507), EC 3.5.4.12
   dCMP + H2O => dUMP + NH3  (cytosol)
   Genes: V3C99_004405
   Evidence: PMID 8448179

25. MAR08450, EC 2.7.4.14
   dCDP + dGDP <=> dCMP + dGTP  (cytosol)
   Genes: V3C99_013510

26. MAR08452, EC 2.7.4.14
   2 dCDP <=> dCMP + dCTP  (cytosol)
   Genes: V3C99_013510

27. MAR08454, EC 2.7.4.14
   dADP + dCDP <=> dATP + dCMP  (cytosol)
   Genes: V3C99_013510

28. MAR07869, EC 2.7.4.14
   dADP + UDP <=> dATP + UMP  (cytosol)
   Genes: V3C99_013510

29. MAR08469, EC 2.7.4.14
   CDP + dADP <=> CMP + dATP  (cytosol)
   Genes: V3C99_013510

30. MAR07865, EC 2.7.4.14
   2 UDP <=> UMP + UTP  (cytosol)
   Genes: V3C99_013510

31. MAR07867, EC 2.7.4.14
   GDP + UDP <=> GTP + UMP  (cytosol)
   Genes: V3C99_013510

32. MAR07871, EC 2.7.4.14
   dCDP + UDP <=> dCTP + UMP  (cytosol)
   Genes: V3C99_013510

33. MAR08471, EC 2.7.4.14
   CDP + dCDP <=> CMP + dCTP  (cytosol)
   Genes: V3C99_013510

34. MAR07873, EC 2.7.4.14
   dGDP + UDP <=> dGTP + UMP  (cytosol)
   Genes: V3C99_013510

35. MAR08448, EC 2.7.4.14
   CDP + dGDP <=> CMP + dGTP  (cytosol)
   Genes: V3C99_013510

36. MAR08456, EC 2.7.4.14
   dCDP + UDP <=> dCMP + UTP  (cytosol)
   Genes: V3C99_013510

37. MAR08467, EC 2.7.4.14
   CDP + UDP <=> CMP + UTP  (cytosol)
   Genes: V3C99_013510

38. MAR07164, EC 3.1.11.2
   H2O + RNA => 0.18 AMP + 0.3 CMP + 0.34 GMP + H+ + 0.18 UMP  (cytosol)
   Genes: V3C99_000818

39. adenosine 5'-monophosphate phosphohydrolase (MAR07713), EC 3.1.3.5
   AMP + H2O => adenosine + Pi  (lysosome)
   Genes: V3C99_005535 or V3C99_017395

40. uridine 5'-monophosphate phosphohydrolase (MAR07716), EC 3.1.3.5
   H2O + UMP => Pi + uridine  (lysosome)
   Genes: V3C99_005535 or V3C99_017395

41. uridine 5'-monophosphate phosphohydrolase (MAR07717)
   H2O + UMP => Pi + uridine  (mitochondria)
   Genes: V3C99_005535 or V3C99_017395

42. cytidine-5'-monophosphate phosphohydrolase (MAR07721), EC 3.1.3.5
   CMP + H2O => cytidine + Pi  (lysosome)
   Genes: V3C99_005535 or V3C99_017395

43. thymidylate 5'-phosphohydrolase (MAR07725), EC 3.1.3.-
   dTMP + H2O => Pi + thymidine  (lysosome)
   Genes: V3C99_005535 or V3C99_017395

44. guanosine 5'-monophosphate phosphohydrolase (MAR07728), EC 3.1.3.5
   GMP + H2O => guanosine + Pi  (lysosome)
   Genes: V3C99_005535 or V3C99_017395

45. MAR07866, EC 2.7.4.14
   2 UDP <=> UMP + UTP  (nucleus)
   Genes: V3C99_013510

46. MAR07864, EC 2.7.4.14
   CDP + UDP <=> CTP + UMP  (nucleus)
   Genes: V3C99_013510

47. nucleoside-triphosphate:RNA nucleotidyltransferase (DNA-directed) (MAR07161), EC 2.7.7.6, 2.7.7.19, 2.7.7.52
   0.18 ATP + 0.3 CTP + 0.34 GTP + 0.18 UTP => PPi + RNA  (nucleus)
   Genes: (V3C99_003816 or V3C99_003825) and (V3C99_000596 or V3C99_018691) and V3C99_000124 and V3C99_000162 and V3C99_001315 and V3C99_001358 and V3C99_001401 and V3C99_001940 and V3C99_003178 and V3C99_003472 and V3C99_004108 and V3C99_004806 and V3C99_005246 and V3C99_005564 and V3C99_006059 and V3C99_009504 and V3C99_010686 and V3C99_012261 and V3C99_012739 and V3C99_012808 and V3C99_013872 and V3C99_014325 and V3C99_016419

48. ATP:CDP phosphotransferase (MAR07885), EC 2.7.4.6
   ADP + CTP <=> ATP + CDP  (nucleus)
   Genes: V3C99_006384

49. MAR08449, EC 2.7.4.14
   CDP + dGDP <=> CMP + dGTP  (nucleus)
   Genes: V3C99_013510

50. Deoxynucleoside triphosphate:DNA deoxynucleotidyltransferase (MAR07160), EC 2.7.7.7
   0.3 dATP + 0.2 dCTP + 0.2 dGTP + 0.3 dTTP => DNA + PPi  (nucleus)
   Genes: (V3C99_008793 and V3C99_017062) or (V3C99_001531 and V3C99_006184) or (V3C99_000888 and V3C99_001531 and V3C99_006184 and V3C99_006198 and V3C99_007528 and V3C99_008793 and V3C99_017062) or V3C99_000888 or V3C99_000999 or V3C99_001552 or V3C99_010862

51. MAR07163, EC 3.1.11.2
   DNA + H2O => 0.3 dAMP + 0.2 dCMP + 0.2 dGMP + 0.3 dTMP + H+  (nucleus)
   Genes: V3C99_000818

52. MAR08451, EC 2.7.4.14
   dCDP + dGDP <=> dCMP + dGTP  (nucleus)
   Genes: V3C99_013510

53. MAR08453, EC 2.7.4.14
   2 dCDP <=> dCMP + dCTP  (nucleus)
   Genes: V3C99_013510

54. MAR08455, EC 2.7.4.14
   dADP + dCDP <=> dATP + dCMP  (nucleus)
   Genes: V3C99_013510

55. MAR07870, EC 2.7.4.14
   dADP + UDP <=> dATP + UMP  (nucleus)
   Genes: V3C99_013510

56. ATP:dADP phosphotransferase (MAR07892), EC 2.7.4.6
   ADP + dATP <=> ATP + dADP  (nucleus)
   Genes: V3C99_006384

57. MAR08470, EC 2.7.4.14
   CDP + dADP <=> CMP + dATP  (nucleus)
   Genes: V3C99_013510

58. MAR07868, EC 2.7.4.14
   GDP + UDP <=> GTP + UMP  (nucleus)
   Genes: V3C99_013510

59. MAR07872, EC 2.7.4.14
   dCDP + UDP <=> dCTP + UMP  (nucleus)
   Genes: V3C99_013510

60. ATP:dCDP phosphotransferase (MAR07891), EC 2.7.4.6
   ADP + dCTP <=> ATP + dCDP  (nucleus)
   Genes: V3C99_006384

61. MAR08457, EC 2.7.4.14
   dCDP + UDP <=> dCMP + UTP  (nucleus)
   Genes: V3C99_013510

62. ATP:dCMP phosphotransferase (MAR08459), EC 2.7.4.14
   ADP + dCDP <=> ATP + dCMP  (nucleus)
   Genes: V3C99_013510

63. MAR08460, EC 2.7.4.14
   CDP + dCDP <=> CTP + dCMP  (nucleus)
   Genes: V3C99_013510

64. MAR08466, EC 2.7.4.14
   2 CDP <=> CMP + CTP  (nucleus)
   Genes: V3C99_013510

65. MAR08462, EC 2.7.4.14
   dCDP + GDP <=> dCMP + GTP  (nucleus)
   Genes: V3C99_013510

66. ATP:UDP phosphotransferase (MAR07884), EC 2.7.4.6
   ADP + UTP <=> ATP + UDP  (nucleus)
   Genes: V3C99_006384

67. MAR08468, EC 2.7.4.14
   CDP + UDP <=> CMP + UTP  (nucleus)
   Genes: V3C99_013510

68. MAR08472, EC 2.7.4.14
   CDP + dCDP <=> CMP + dCTP  (nucleus)
   Genes: V3C99_013510

69. MAR07874, EC 2.7.4.14
   dGDP + UDP <=> dGTP + UMP  (nucleus)
   Genes: V3C99_013510

70. ATP:dGDP phosphotransferase (MAR07888), EC 2.7.4.6
   ADP + dGTP <=> ATP + dGDP  (nucleus)
   Genes: V3C99_006384

71. ATP:UMP phosphotransferase (MAR07876), EC 2.7.4.14
   ADP + UDP <=> ATP + UMP  (nucleus)
   Genes: V3C99_013510

72. ATP:CMP phosphotransferase (MAR08458), EC 2.7.4.14
   ADP + CDP <=> ATP + CMP  (nucleus)
   Genes: V3C99_013510

73. MAR08464, EC 2.7.4.14
   CDP + GDP <=> CMP + GTP  (nucleus)
   Genes: V3C99_013510

74. ATP:dIDP phosphotransferase (MAR07878), EC 2.7.4.6
   ADP + dITP <=> ATP + dIDP  (cytosol)
   Genes: V3C99_003714 or V3C99_006384

75. MAR07879, EC 3.6.1.19
   dITP + H2O => dIMP + H+ + PPi  (cytosol)
   Genes: V3C99_002302

76. ATP:dIDP phosphotransferase (MAR07881), EC 2.7.4.6
   ADP + dITP <=> ATP + dIDP  (nucleus)
   Genes: V3C99_006384

77. ATP:GDP phosphotransferase (MAR07882), EC 2.7.4.6
   ADP + GTP <=> ATP + GDP  (nucleus)
   Genes: V3C99_006384

78. ATP:UDP phosphotransferase (MAR07883), EC 2.7.4.6
   ADP + UTP <=> ATP + UDP  (mitochondria)
   Genes: V3C99_003714 or V3C99_006384

79. ATP:dTDP phosphotransferase (MAR07886), EC 2.7.4.6
   ADP + dTTP <=> ATP + dTDP  (mitochondria)
   Genes: V3C99_003714 or V3C99_006384

80. ATP:dTDP phosphotransferase (MAR07887), EC 2.7.4.6
   ADP + dTTP <=> ATP + dTDP  (nucleus)
   Genes: V3C99_006384

81. ATP:dUDP phosphotransferase (MAR07889), EC 2.7.4.6
   ADP + dUTP <=> ATP + dUDP  (nucleus)
   Genes: V3C99_006384

82. ATP:dCDP phosphotransferase (MAR07890), EC 2.7.4.6
   ADP + dCTP <=> ATP + dCDP  (mitochondria)
   Genes: V3C99_003714 or V3C99_006384

83. ATP:IDP phosphotransferase (MAR07893), EC 2.7.4.6
   ADP + ITP <=> ATP + IDP  (nucleus)
   Genes: V3C99_006384

84. ATP:dIDP phosphotransferase (MAR07894), EC 2.7.4.6
   ADP + dITP <=> ATP + dIDP  (mitochondria)
   Genes: V3C99_003714 or V3C99_006384

85. ATP:IDP phosphotransferase (MAR07895), EC 2.7.4.6
   ADP + ITP <=> ATP + IDP  (mitochondria)
   Genes: V3C99_003714 or V3C99_006384

86. Guanosine 3',5'-cyclic phosphate 5'-nucleotidohydrolase (MAR08083), EC 3.1.4.35
   cGMP + H2O => GMP + H+  (nucleus)
   Genes: V3C99_003274 or V3C99_004043 or V3C99_006014 or V3C99_013385

87. Guanosine 3',5'-cyclic phosphate 5'-nucleotidohydrolase (MAR08085), EC 3.1.4.17
   cGMP + H2O => GMP + H+  (Golgi apparatus)
   Genes: V3C99_003274 or V3C99_004043 or V3C99_006014 or V3C99_013385

88. adenosine 3',5'-phosphate 5'-nucleotidohydrolase (MAR08087), EC 3.1.4.17
   cAMP + H2O => AMP + H+  (Golgi apparatus)
   Genes: V3C99_003274 or V3C99_004043 or V3C99_006014 or V3C99_013385

89. ADP-glucose glucose-1-phosphohydrolase (MAR08443), EC 3.6.1.13
   ADP-glucose + H2O => AMP + glucose-1-phosphate + 2 H+  (cytosol)
   Genes: V3C99_017371

90. ADPmannose sugarphosphohydrolase (MAR08444), EC 3.6.1.13
   ADP-mannose + H2O => AMP + 2 H+ + mannose-1-phosphate  (cytosol)
   Genes: V3C99_017371

91. ATP:cytidine 5'-phosphotransferase (MAR08445)
   ATP + cytidine => ADP + CMP + H+  (mitochondria)
   Genes: V3C99_009409 or V3C99_015901 or V3C99_015902

92. deoxyadenosine aminohydrolase (MAR08473), EC 3.5.4.4
   deoxyadenosine + H2O => deoxyinosine + NH3  (extracellular)
   Genes: V3C99_009733

93. ATP diphosphohydrolase (phosphate-forming) (MAR08474), EC 3.6.1.5, 3.6.1.6, 3.6.1.42
   ATP + 2 H2O => AMP + 2 H+ + 2 Pi  (extracellular)
   Genes: V3C99_002598 or V3C99_004584 or V3C99_017760

94. MAR08481
   dADP + dGDP <=> dATP + dGMP  (mitochondria)

95. dUTP nucleotidohydrolase (MAR08483), EC 3.6.1.23
   dUTP + H2O => dUMP + H+ + PPi  (nucleus)
   Genes: V3C99_013281

96. ATP:inosine 5'-phosphotransferase (MAR08484)
   ATP + inosine => ADP + H+ + IMP  (mitochondria)

97. UDP phosphohydrolase (MAR08485), EC 3.6.1.6
   H2O + UDP => H+ + Pi + UMP  (Golgi apparatus)
   Genes: V3C99_002598 or V3C99_004584 or V3C99_017760

98. adenosine:phosphate alpha-D-ribosyltransferase (MAR08486), EC 2.4.2.1
   adenosine + Pi <=> adenine + ribose-1-phosphate  (cytosol)
   Genes: V3C99_008499

99. uridine 5'-monophosphate phosphohydrolase (MAR08487), EC 3.1.3.5
   H2O + UMP => Pi + uridine  (extracellular)
   Genes: V3C99_005535

100. XTP pyrophosphohydrolase (MAR08488), EC 3.6.1.19
   H2O + XTP => H+ + PPi + xanthosine-5-phosphate  (cytosol)
   Genes: V3C99_002302

101. Inosine 5'-triphosphate pyrophosphohydrolase (MAR08489), EC 3.6.1.19
   H2O + ITP => H+ + IMP + PPi  (cytosol)
   Genes: V3C99_002302

102. ATP:CMP phosphotransferase (MAR04026), EC 2.7.4.14
   ADP + CDP <=> ATP + CMP  (mitochondria)
   Genes: ENSG00000134326
   Evidence: PMID 10462544, 11912132, 132087, 7581800, 8867780

Genes: V3C99_013281, V3C99_002302, V3C99_013510, V3C99_010977, V3C99_004250, V3C99_007351, V3C99_010370, V3C99_001006, V3C99_002383, V3C99_002598, V3C99_003627, V3C99_004584, V3C99_004729, V3C99_004735, V3C99_004975, V3C99_006714, V3C99_012725, V3C99_013433, V3C99_013941, V3C99_017760, V3C99_009409, V3C99_015901, V3C99_015902, V3C99_009343, V3C99_004405, V3C99_009733, V3C99_000905, V3C99_008702, V3C99_008793, V3C99_017062, V3C99_001531, V3C99_006184, V3C99_000888, V3C99_006198, V3C99_007528, V3C99_000999, V3C99_001552, V3C99_010862, V3C99_003816, V3C99_003825, V3C99_000596, V3C99_018691, V3C99_000124, V3C99_000162, V3C99_001315, V3C99_001358, V3C99_001401, V3C99_001940, V3C99_003178, V3C99_003472, V3C99_004108, V3C99_004806, V3C99_005246, V3C99_005564, V3C99_006059, V3C99_009504, V3C99_010686, V3C99_012261, V3C99_012739, V3C99_012808, V3C99_013872, V3C99_014325, V3C99_016419, V3C99_000818, V3C99_005535, V3C99_017395, V3C99_003714, V3C99_006384, V3C99_003274, V3C99_004043, V3C99_006014, V3C99_013385, V3C99_017371, V3C99_008499, ENSG00000134326